Regulatory pathway from genotypes to phenotypes
KTN1 Variants Underlying Putamen Gray Matter Volumes and Parkinson’s Disease. Qiao Mao, et al. Front Neurosci. 2020;14:651. PMC7324786, F1
